superpathway of UDP-glucose-derived O-antigen building blocks biosynthesis

Source: MetaCyc pathway diagram

Identifier: PWY-7328

Processes:
1. UDP-Galf <=> UDP-α-D-galactose
   catalysed by: Glf; Glf (needs or is activated by FAD) (inhibited by UDP-[3-F]galactofuranose); UgmA
2. UDP-α-D-galactose <=> UDP-α-D-glucose
   catalysed by: UDP-glucose 4-epimerase; UgeA [cytoplasm]; Rv3634c; GalE; UDP-galactose 4-epimerase (needs or is activated by NAD+) (inhibited by NADH); UDP-glucose 4-epimerase (needs or is activated by NAD+) (inhibited by UDP, NADPH, UDP-α-D-xylose, UDP-N-acetyl-α-D-glucosamine, NADH, UDP-L-arabinose, UDP-α-D-glucuronate); UDP-galactose 4-epimerase; GalE (needs or is activated by NAD+) (inhibited by 8-anilinonaphthalenesulfonate, P1-uridyl-P2-phenyl diphosphate, uridine-5'-diphosphate chloroacetol, P1-uridyl-P2-methyl diphosphate, UDP-6-deoxy-α-D-galactose, p-(bromoacetamido)phenyl uridyl pyrophosphate, UMP, uridine-5'-diphosphate bromoacetol)
3. D-glucopyranose 6-phosphate <=> α-D-glucopyranose 1-phosphate
   catalysed by: StpPGM; PgmA (inhibited by β-D-fructose 2,6-bisphosphate); PgmA; PGM 2 (needs or is activated by Mg2+); PGM 1 [cytoplasm]; PgcA; phosphoglucomutase; Pgm (needs or is activated by Mg2+, cys, α-glucose 1,6-bisphosphate) (inhibited by Cu+, Be2+, Mn2+, α-D-glucopyranose 1-phosphate, p-chloromercuribenzoate, α-glucose 1,6-bisphosphate, dTDP, Al3+, coenzyme A, Fe2+, acetyl-CoA, GTP); phosphoglucomutase-1; phosphoglucomutase-2 (inhibited by Li+); PGM 2; PgmA (needs or is activated by α-glucose 1,6-bisphosphate, Mg2+); phosphoglucomutase (needs or is activated by 1H-imidazole, his, cys, α-glucose 1,6-bisphosphate, Mg2+) (inhibited by vanadate); AlgC
4. α-D-glucopyranose 1-phosphate + H+ + UTP <=> UDP-α-D-glucose + diphosphate
   catalysed by: GtaB; GalU; Ugp; UDP-glucose pyrophosphorylase (needs or is activated by Mg2+) (inhibited by CDTA); UDP-glucose pyrophosphorylase; UDP-sugar pyrophosphorylase; AglF; UDP-galactose/glucose pyrophosphorylase; UDP-glucose pyrophosphorylase 2; UDP-glucose pyrophosphorylase / UDP-galactose pyrophosphorylase; UDP-L-arabinose pyrophosphorylase [multifunctional] (needs or is activated by Mg2+, Mn2+) (inhibited by diphosphate); AT2G35020.1
5. 2 NAD+ + H2O + UDP-α-D-glucose => 3 H+ + 2 NADH + UDP-α-D-glucuronate
   catalysed by: UDP-glucose dehydrogenase; AglM; UDP-glucose dehydrogenase (inhibited by NADH, UDP-α-D-glucuronate, p-chloromercuribenzoate, UDP-α-D-xylose); TuaD; Ugd (needs or is activated by NADH); Ugd; UDPGDH
6. UDP-α-D-glucuronate <=> UDP-α-D-galacturonate
   catalysed by: UDP-D-glucuronic acid 4-epimerase (inhibited by UDP, UDP-α-D-xylose, potassium chloride, sodium chloride, UDP-L-arabinose); Gla (needs or is activated by NAD+) (inhibited by UDP-α-D-xylose, UDP, UDP-α-D-galactose, UTP, UDP-α-D-glucose)
